Fryl (MGI:MGI:1919563)
Organism: Mus musculus
Type: Gene Ontology causal activity model

Annotated activities:
- Fryl has protein binding; input Pcbp1 [physical interaction: PMID 11591653]